Caption: Proposed overall scheme for the pentacyclic core skeleton assembly during the biosynthesis of saframycin A 9 []. SfmA, SfmB and SfmC are three saframycin A nonribosomal peptide synthetases. C, condensation domain; A, adenylation domain; T, thiolation domain; Re, reductase domain.
Paper: Evaluation of Biosynthetic Pathway and Engineered Biosynthesis of Alkaloids. Shinji Kishimoto, et al. Molecules. 2016 Aug;21(8):1078. PMC6274189, F8
Pathway figure: Proposed overall scheme for the pentacyclic core skeleton assembly during the biosynthesis of saframycin A 9
